EC 1.3.1.105: 2-methylene-furan-3-one reductase

Reaction catalysed:
- 4-hydroxy-2,5-dimethyl-furan-3(2H)-one + NADP(+) = 4-hydroxy-5-methyl-2-methylenefuran-3(2H)-one + NADPH + H(+)
Other names: enone oxidoreductase
Comments:
- The enzyme was dicovered in strawberry (Fragaria x ananassa), where it produces furaneol, one of the major aroma compounds in the fruits.
- It has also been detected in tomato (Solanum lycopersicum) and pineapple (Ananas comosus).
- The enzyme can also act on derivatives substituted at the methylene functional group.
- The enzyme from the yeast Saccharomyces cerevisiae acts on (2E)-2-ethylidene-4-hydroxy-5-methylfuran-3(2H)-one and produces homofuraneol, an important aroma compound in soy sauce and miso.
- NADPH is the preferred cofactor.
Class: Oxidoreductases (EC 1.-.-.-) > Acting on the CH-CH group of donors (EC 1.3.-.-) > With NAD(+) or NADP(+) as acceptor (EC 1.3.1.-)
Rhea reactions: 4-hydroxy-2,5-dimethyl-furan-3(2H)-one + NADP(+) = 4-hydroxy-5-methyl-2-methylenefuran-3(2H)-one + NADPH + H(+) (RHEA:39111); 4-hydroxy-2,5-dimethyl-furan-3(2H)-one + NAD(+) = 4-hydroxy-5-methyl-2-methylenefuran-3(2H)-one + NADH + H(+) (RHEA:39115); 2-ethyl-4-hydroxy-5-methyl-3(2H)-furanone + NADP(+) = (2E)-2-ethylidene-4-hydroxy-5-methylfuran-3(2H)-one + NADPH + H(+) (RHEA:53944)

Swiss-Prot proteins (4 in 3 organisms):
- Fragaria ananassa (Strawberry) (Fragaria chiloensis x Fragaria virginiana): EO (Q941I0), EO (Q84V25)
- Fragaria vesca (Woodland strawberry) (Potentilla vesca): EO (O23939)
- Solanum lycopersicum (Tomato) (Lycopersicon esculentum): EO (K4BW79)
